# Chondroitin sulfate degradation
KEGG module M00077
Type: Pathway module

## Reaction steps
1) (GalNAc)2 (GlcA)1 (S)2 => (GalNAc)2 (GlcA)1 (S)1. G12336 + H2O <=> G13043 + Sulfate (R07823, EC 3.1.6.12); catalysed by arylsulfatase B (ARSB, K01135). Genes: human ARSB.
2) (GalNAc)2 (GlcA)1 (S)1 => DWA-2. G13043 + H2O <=> DWA-2 + N-Acetylgalactosamine (R07824, EC 3.2.1.35); catalysed by hyaluronoglucosaminidase (hya, K01197). Genes: human HYAL4, HYAL1, SPAM1, HYAL3, HYAL2.

## Required orthologs, block by block
1) arylsulfatase B (ARSB, K01135)
2) hyaluronoglucosaminidase (hya, K01197)
3) beta-glucuronidase (uidA, GUSB, K01195)
4) N-acetylgalactosamine-6-sulfatase (GALNS, K01132)

## Logical definition
K01135 K01197 K01195 K01132

## Pathways
- Glycosaminoglycan degradation (map00531)
- Metabolic pathways (map01100)
